A biosynthetic gene cluster
Organism: Mycobacteroides abscessus (NCBI taxon 36809)
Biosynthetic class: NRPS, Type I
Locus: AM231618.1
Annotation: completeness unknown, quality questionable.

Genes, in cluster order
mmps4 (CAJ77699.1; 138 aa, + strand): Mmps4 protein
mmpl4a (CAJ77700.1; 959 aa, + strand): Mmpl4a protein. predicted role: biosynthetic, additional
mmpl4b (CAJ77701.1; 987 aa, + strand): Mmpl4b protein. predicted role: biosynthetic, additional
rv1174c (CAJ77702.1; 112 aa, - strand): Rv1174c protein
rmlA (CAJ77703.1; 288 aa, - strand): RmlA protein. predicted role: biosynthetic, additional; domains NTP_transf_3
gtf3 (CAJ77704.1; 440 aa, + strand): Gtf3 protein. predicted role: biosynthetic, additional; domains Glyco_transf_28
rmlB (CAJ77705.1; 353 aa, + strand): RmlB protein. predicted role: biosynthetic, additional; domain order NAD_binding_4
atf2 (CAJ77706.1; 376 aa, + strand): Atf2 protein. predicted role: biosynthetic, additional
rmt2 (CAJ77707.1; 230 aa, + strand): Rmt2 protein
rmt4 (CAJ77708.1; 268 aa, + strand): Rmt4 protein
gtf1 (CAJ77709.1; 422 aa, + strand): Gtf1 protein. predicted role: biosynthetic, additional; domains Glyco_transf_28
atf1 (CAJ77710.1; 374 aa, + strand): Atf1 protein. predicted role: biosynthetic, additional
rmt3 (CAJ77711.1; 262 aa, + strand): Rmt3 protein
gtf2 (CAJ77712.1; 417 aa, - strand): Gtf2 protein. predicted role: biosynthetic, additional; domains Glyco_transf_28
fmt (CAJ77713.1; 267 aa, + strand): Fmt protein. predicted role: biosynthetic, additional; domain order oMT
mbtH (CAJ77714.1; 76 aa, + strand): MbtH protein. predicted role: biosynthetic, additional
mps1 (CAJ77715.1; 3454 aa, + strand): Mps1 protein. predicted role: biosynthetic; domain order Condensation_Starter - AMP-binding - PCP - Epimerization - TIGR01720 - Condensation_DCL - AMP-binding - PCP - Epimerization - TIGR01720 - Condensation_DCL
mps2 (CAJ77716.1; 2581 aa, + strand): Mps2 protein. predicted role: biosynthetic; domain order AMP-binding - PCP - Epimerization - TIGR01720 - Condensation_DCL - AMP-binding - PCP - TD
gap (CAJ77717.1; 267 aa, + strand): gap protein. predicted role: transport

Assembly line
Modules named Unk have no recorded position, so they may be out of order or listed twice.
Module Unk01 on mps1 (NRPS type1): adenylation selecting phenylalanine [Structure-based inference [PMID 17490474, PMID 8025677]]
Module Unk02 on mps1 (NRPS type1): adenylation selecting threonine [Structure-based inference [PMID 17490474, PMID 8025677]]
Module Unk03 on mps2 (NRPS type1): adenylation selecting alanine [Structure-based inference [PMID 17490474, PMID 8025677]]
Module Unk04 on mps2 (NRPS type1): adenylation selecting alaninol [Structure-based inference [PMID 17490474, PMID 8025677]]

References: PMID 17490474, PMID 8025677

This cluster makes glycopeptidolipid (MIBiG BGC0000364).

Compounds
glycopeptidolipid